Organism: Oceanicola granulosus HTCC2516
Source: RegPrecise 3
Regulator type: Transcription factor
Regulation mode: repressor
Size: 2 genes in 1 operons
Method: comparative genomics reconstruction; positions are relative to the first gene's start codon

Regulated operons:
- groS-groL. Site: TTAGCACTCACACCGAGCGAGTGCTAA at -54 (score 7.5). Genes: groS (OG2516_17151): Heat shock protein 60 family co-chaperone GroES; groL (OG2516_17146): Heat shock protein 60 family chaperone GroEL.

Regulon: HrcA regulon
Biological process: Heat shock response
Effector: Heat shock
Regulator family: HrcA
Regulator locus tag: OG2516_11346
Regulog: HrcA - Rhodobacterales
